SENP1: innate immunity interactions
Curated in InnateDB. Organism: Homo sapiens.

- ISG15 interacts with SENP1 (physical association). affinity chromatography technology, PMID 16009940; unspecified method, epithelial cell, cervical cancer cell line, PMID 16009940
- SENP1 interacts with EGR1 (physical association; SENP1 dna). chromatin immunoprecipitation assay, prostate cancer cell line, PMID 19032775